RHEA:45360: N-(11Z-eicosenoyl)-sphinganine + H2O = (11Z)-eicosenoate + sphinganine

Participants:
- N-(11Z-eicosenoyl)-sphinganine [N-(11Z)-icosenoylsphinganine]: CHEBI:85285; formula C38H75NO3, charge 0; SMILES CCCCCCCC/C=C\CCCCCCCCCC(=O)N[C@@H](CO)[C@H](O)CCCCCCCCCCCCCCC
- H2O [water]: CHEBI:15377; formula H2O, charge 0; SMILES O
- (11Z)-eicosenoate [gondoate]: CHEBI:32426; formula C20H37O2, charge -1; SMILES CCCCCCCC/C=C\CCCCCCCCCC(=O)[O-]
- sphinganine [sphinganine(1+)]: CHEBI:57817; formula C18H40NO2, charge 1; SMILES CCCCCCCCCCCCCCC[C@@H](O)[C@@H]([NH3+])CO
Reaction SMILES (left to right): CCCCCCCC/C=C\CCCCCCCCCC(=O)N[C@@H](CO)[C@H](O)CCCCCCCCCCCCCCC.[H]O[H]>>CCCCCCCC/C=C\CCCCCCCCCC(=O)[O-].CCCCCCCCCCCCCCC[C@@H](O)[C@@H]([NH3+])CO
Status: approved, chemically balanced.
Specific form of: an N-acylsphinganine + H2O = sphinganine + a fatty acid (RHEA:33551)

Enzymes curated in Swiss-Prot (2 proteins, 2 organisms):
- Homo sapiens (Human): ACER3, Alkaline ceramidase 3 (Q9NUN7; physiological direction left-to-right; experimental; PMID:20068046)
- Mus musculus (Mouse): Acer3, Alkaline ceramidase 3 (Q9D099; physiological direction left-to-right; by similarity)

Literature: PMID:20068046
